Curated chemical-gene interactions, Comparative Toxicogenomics Database
Organism: Ceratitis capitata

The compound results in decreased activity of protein:
- ACHE (PMID 18625398)

Compound: malaoxon (MeSH C100082)
